Bifidobacterium shunt

Organisms with evidence: Streptococcus mutans, Homo sapiens, Escherichia coli str. K-12 substr. MG1655, Arabidopsis thaliana, Saccharomyces cerevisiae, Thermotoga maritima, Nicotiana tabacum, Giardia duodenalis, Bacillus subtilis, Spinacia oleracea, Bifidobacterium bifidum, Sulfurisphaera tokodaii, Limosilactobacillus fermentum, Lactococcus lactis, Mycoplasmoides pneumoniae M129, Pyrococcus furiosus, Mycobacterium tuberculosis H37Rv, Leuconostoc mesenteroides, Bifidobacterium longum, Bifidobacterium animalis subsp. lactis, Synechocystis sp. PCC 6803, Escherichia coli B, Pinus sylvestris, Solanum tuberosum, Lactobacillus delbrueckii subsp. bulgaricus, Ogataea angusta, Heyndrickxia coagulans, [Candida] boidinii, Methanothermobacter thermautotrophicus str. Delta H, Methanocaldococcus jannaschii, Zea mays, Synechococcus elongatus PCC 7942 = FACHB-805, Hevea brasiliensis, Lactiplantibacillus plantarum, Methylorubrum extorquens AM1, Thermoproteus tenax, Streptococcus sanguinis, Rattus norvegicus, Lacticaseibacillus casei, Salmonella enterica subsp. enterica serovar Typhimurium str. LT2, Acetoanaerobium sticklandii, Clostridium acetobutylicum ATCC 824, Chlamydomonas reinhardtii, Clostridium kluyveri, Methanosarcina thermophila
Source: MetaCyc

Reaction steps:
1. D-glucopyranose + ATP => D-glucopyranose 6-phosphate + ADP + H+ (EC 2.7.1.1, 2.7.1.2; GLUCOKIN-RXN)
   enzyme: glucokinase [Streptococcus mutans], encoded by glk (Q8DVE8); activated by Co2+ (allosteric), Mn2+ (allosteric); inhibited by β-D-glucose 6-phosphate (competitive), ADP (noncompetitive)
   enzyme: D-glucopyranose 6-kinase [Homo sapiens], encoded by HK3 (P52790), HK1 (P19367); located in membrane
   enzyme: glucokinase [Escherichia coli], encoded by glk (b2388); inhibited by D-glucosamine, phosphoenolpyruvate (competitive); located in cytosol
   enzyme: hexokinase [Arabidopsis thaliana], encoded by HXK2 (At2g19860), HXK1 (At4g29130)
   enzyme: glucokinase [Saccharomyces cerevisiae], encoded by GLK1 (YCL040W)
   enzyme: glucokinase [Thermotoga maritima], encoded by glk (TM_1469); activated by Co2+ (allosteric), Mn2+ (allosteric), Mg2+ (allosteric)
   enzyme: ATP:D-glucose 6-phosphotransferase [Nicotiana tabacum], encoded by Hxk2 (Q6Q8A5); located in chloroplast stroma
   enzyme: D-glucopyranose 6-kinase [Homo sapiens], encoded by HK2 (P52789); located in mitochondrial outer membrane
   enzyme: α-D-glucopyranose 6-kinase [Homo sapiens], encoded by HK2 (P52789); located in mitochondrial outer membrane
   enzyme: glucokinase [Homo sapiens], encoded by GCK (P35557)
   enzyme: α-D-glucopyranose 6-kinase [Homo sapiens], encoded by HK3 (P52790), HK1 (P19367); located in membrane
   enzyme: glucokinase [Giardia intestinalis], encoded by GL50803_8826 (E2RU42); inhibited by ADP (competitive), β-D-glucose 6-phosphate (competitive)
   enzyme: glucokinase [Bacillus subtilis], encoded by glcK (BSU24850); located in cytosol
2. α-D-glucose 6-phosphate <=> β-D-fructofuranose 6-phosphate (EC 5.3.1.9; PGLUCISOM-RXN)
   enzyme: phosphoglucose isomerase [Arabidopsis thaliana], encoded by PGI1 (At4g24620); located in plastid
   enzyme: glucose-6-phosphate isomerase [Escherichia coli], encoded by pgi (b4025); inhibited by phosphoenolpyruvate (competitive), D-gluconate 6-phosphate; located in cytosol
   enzyme: phosphohexose isomerase, gene not recorded; inhibited by Hg2+, Ni2+, Sr2+, Zn2+, Cd2+, D-gluconate 6-phosphate (competitive), D-ribulose 5-phosphate (competitive), D-ribose 5-phosphate (competitive)
   enzyme: glucose-6-phosphate isomerase [Saccharomyces cerevisiae], encoded by PGI1 (YBR196C)
   enzyme: glucose-6-phosphate isomerase, gene not recorded (protein cytosolic glucose-6-phosphate isomerase)
   enzyme: glucose-6-phosphate isomerase [Spinacia oleracea], encoded by GPIS; located in cytoplasm
   enzyme: glucose-6-phosphate isomerase [Bifidobacterium bifidum], encoded by pgi
   enzyme: glucose-6-phosphate isomerase [Sulfolobus tokodaii], encoded by ST0242 (STK_02420)
   enzyme: glucose-6-phosphate isomerase [Lactobacillus fermentum], encoded by fruI (Q83XM3)
   enzyme: glucose-6-phosphate isomerase [Lactococcus lactis], encoded by pgi (LL2168)
   enzyme: glucose-6-phosphate isomerase [Homo sapiens], encoded by GPI (P06744)
   enzyme: glucose-6-phosphate isomerase [Mycoplasma pneumoniae], encoded by pgi (MPN_250); located in cytosol
   enzyme: glucose-6-phosphate isomerase [Giardia intestinalis], encoded by GL50803_9115 (E2RTY6)
   enzyme: glucose-6-phosphate isomerase [Pyrococcus furiosus], encoded by pgiA (PF0196)
   enzyme: glucose-6-phosphate isomerase [Thermotoga maritima], encoded by pgi (TM_1385)
   enzyme: glucose-6-phosphate isomerase [Mycobacterium tuberculosis], encoded by pgi (Rv0946c); located in inner membrane (sensu Actinobacteria), cytosol
3. phosphate + β-D-fructofuranose 6-phosphate => H2O + D-erythrose 4-phosphate + acetyl phosphate (EC 4.1.2.22; FRUCTOSE-6-PHOSPHATE-PHOSPHOKETOLASE-RXN)
   enzyme: D-fructose-6-phosphate D-erythrose-4-phosphate-lyase (adding phosphate; acetyl-phosphate-forming) [Leuconostoc mesenteroides], encoded by LEUM_1961 (Q5RLY5)
   enzyme: fructose-6-phosphate phosphoketolase [Bifidobacterium longum], encoded by xfp (Q8G5P5); cofactors: thiamine diphosphate
   enzyme: D-fructose 6-phosphate phosphoketolase [Bifidobacterium animalis], encoded by xfp (Balat_0971); cofactors: thiamine diphosphate
4. β-D-fructofuranose 6-phosphate + D-erythrose 4-phosphate <=> D-sedoheptulose 7-phosphate + D-glyceraldehyde 3-phosphate (EC 2.2.1.2; TRANSALDOL-RXN)
   enzyme: transaldolase [Escherichia coli], encoded by talB (b0008); inhibited by L-glyceraldehyde (competitive), aldehydo-D-arabinose 5-phosphate (competitive), tris, phosphate (competitive); located in cytosol
5. D-sedoheptulose 7-phosphate + D-glyceraldehyde 3-phosphate <=> D-ribose 5-phosphate + D-xylulose 5-phosphate (EC 2.2.1.1; 1TRANSKETO-RXN)
   enzyme: sedoheptulose-7-phosphate:D-glyceraldehyde-3-phosphate glycoaldehyde transferase, gene not recorded (protein transketolase)
   enzyme: transketolase [Escherichia coli], encoded by tktB (b2465); located in cytosol
   enzyme: transketolase [Escherichia coli], encoded by tktA (b2935); cofactors: thiamine diphosphate, Mn2+, Mg2+; inhibited by aldehydo-D-arabinose 5-phosphate (competitive), 2'-methoxythiamine pyrophosphate; located in cytosol
   enzyme: sedoheptulose-7-phosphate:D-glyceraldehyde-3-phosphate glycoaldehyde transferase [Synechocystis sp. PCC 6803], encoded by tktA
6. D-ribose 5-phosphate <=> D-ribulose 5-phosphate (EC 5.3.1.6; RIB5PISOM-RXN)
   enzyme: ribose-5-phosphate isomerase A [Escherichia coli], encoded by rpiA (b2914); inhibited by aldehydo-D-arabinose 5-phosphate, AMP; located in cytosol
   enzyme: ribose 5-phosphate isomerase, gene not recorded
   enzyme: ribose-5-phosphate isomerase [Escherichia coli], encoded by rpiB (b4090); inhibited by iodoacetate; located in cytosol
   enzyme: ribose 5-phosphate isomerase [Synechocystis sp. PCC 6803], encoded by rpiA
7. D-ribulose 5-phosphate <=> D-xylulose 5-phosphate (EC 5.1.3.1; RIBULP3EPIM-RXN)
   enzyme: ribulose-phosphate 3-epimerase [Mycoplasma pneumoniae], encoded by rpe (MPN_251)
   enzyme: ribulose phosphate 3-epimerase, gene not recorded
   enzyme: pentose-5-phosphate 3-epimerase, gene not recorded
   enzyme: ribulose-phosphate 3-epimerase [Escherichia coli], encoded by rpe (b3386); cofactors: Fe2+; located in cytosol
   enzyme: pentose-5-phosphate 3-epimerase [Synechocystis sp. PCC 6803], encoded by rpe
   enzyme: pentose-5-phosphate 3-epimerase [Escherichia coli], encoded by rpe
8. phosphate + D-xylulose 5-phosphate => H2O + D-glyceraldehyde 3-phosphate + acetyl phosphate (EC 4.1.2.9; PHOSPHOKETOLASE-RXN)
   enzyme: xylulose-5-phosphate phosphoketolase [Bifidobacterium longum], encoded by xfp (Q8G5P5)
   enzyme: D-xylulose-5-phosphate D-glyceraldehyde-3-phosphate-lyase (adding phosphate; acetyl-phosphate-forming) [Leuconostoc mesenteroides], encoded by LEUM_1961 (Q5RLY5); cofactors: thiamine diphosphate
   enzyme: D-xylulose 5-phosphate phosphoketolase [Bifidobacterium animalis], encoded by xfp (Balat_0971)
9. D-glyceraldehyde 3-phosphate + phosphate + NAD+ <=> H+ + 3-phospho-D-glyceroyl phosphate + NADH (EC 1.2.1.12; GAPOXNPHOSPHN-RXN)
   enzyme: glyceraldehyde-3-phosphate dehydrogenase [Thermotoga maritima], encoded by gap (TM_0688); inhibited by L-glyceraldehyde 3-phosphate (allosteric), arsenate (allosteric), D-glyceraldehyde 3-phosphate (allosteric); located in cytosol
   enzyme: NAD-dependent glyceraldehyde-3-phosphate dehydrogenase [Pinus sylvestris], encoded by GapCp1 (O65876); located in chloroplast
   enzyme: glyceraldehyde-3-phosphate dehydrogenase [Mycoplasma pneumoniae], encoded by gapA (MPN_430); located in cytosol
   enzyme: glyceraldehyde 3-phosphate dehydrogenase [Arabidopsis thaliana], encoded by GapA-1 (At3g26650)
   enzyme: NAD+-dependent glyceraldehyde-3-phosphate dehydrogenase [Streptococcus mutans], encoded by gapC (Q8DVV3); inhibited by NADH (competitive), β-D-fructose 1,6-bisphosphate (competitive), cyclic-AMP (competitive), AMP (competitive), ADP (competitive), ATP (competitive), phosphoenolpyruvate (noncompetitive)
   enzyme: glyceraldehyde 3-phosphate dehydrogenase [Solanum tuberosum], encoded by GAPC (Q8LK04)
   enzyme: glyceraldehyde-3-phosphate dehydrogenase, gene not recorded (protein GAP)
   enzyme: glyceraldehyde-3-phosphate dehydrogenase [Lactobacillus delbrueckii], encoded by gap (O32755)
   enzyme: glyceraldehyde-3-phosphate dehydrogenase [Escherichia coli], encoded by gapA (b1779); activated by arsenate; inhibited by iodoacetate; located in cytosol
   enzyme: glyceraldehyde 3-phosphate dehydrogenase, gene not recorded (protein glyceraldehyde 3-phosphate dehydrogenase subunit); inhibited by Cu2+, Hg2+, p-chloromercuribenzoate, iodoacetamide
   enzyme: glyceraldehyde-3-phosphate dehydrogenase [Ogataea angusta], encoded by GPD (HPODL_04957)
   enzyme: glyceraldehyde-3-phosphate dehydrogenase [Homo sapiens], encoded by GAPDHS (HSD-35)
   enzyme: NAD-dependent glyceraldehyde-3-phosphate dehydrogenase, gene not recorded; inhibited by NADH (competitive), 2,3-diphospho-D-glycerate (competitive)
   enzyme: glyceraldehyde-3-phosphate dehydrogenase [Homo sapiens], encoded by GAPDH (CDABP0047); located in cytoplasm
   enzyme: glyceraldehyde-3-phosphate dehydrogenase [Bacillus coagulans], encoded by gap
10. 3-phospho-D-glyceroyl phosphate + ADP <=> 3-phospho-D-glycerate + ATP (EC 2.7.2.3; PHOSGLYPHOS-RXN)
   enzyme: phosphoglycerate kinase [Homo sapiens], encoded by PGK2 (P07205); located in cytosol
   enzyme: phosphoglycerate kinase [Escherichia coli], encoded by pgk (b2926); cofactors: Mg2+; located in cytosol
   enzyme: phosphoglycerate kinase [Candida boidinii], encoded by PGK (Q5KTR2)
   enzyme: phosphoglycerate kinase [Thermotoga maritima], encoded by pgk (TM_0689); located in cytosol
   enzyme: 3-phosphoglycerate kinase, gene not recorded (protein cytosolic 3-phosphoglycerate kinase); inhibited by ATP
   enzyme: phosphoglycerate kinase [Mycoplasma pneumoniae], encoded by pgk (MPN_429); located in cytosol
   enzyme: phosphoglycerate kinase [Homo sapiens], encoded by PGK1 (MIG10)
   enzyme: 3-phosphoglycerate kinase [Spinacia oleracea], encoded by PGK1 (P29409); inhibited by ATP; located in chloroplast
   enzyme: phosphoglycerate kinase [Lactobacillus delbrueckii], encoded by pgk (O32756)
   enzyme: phosphoglycerate kinase [Synechocystis sp. PCC 6803], encoded by pgk; located in cytosol
11. 3-phospho-D-glycerate <=> 2-phospho-D-glycerate (EC 5.4.2.12; 3PGAREARR-RXN)
   enzyme: 2,3-bisphosphoglycerate-independent phosphoglycerate mutase [Escherichia coli], encoded by gpmM (b3612); cofactors: Mn2+; located in cytosol
   enzyme: 2,3-bisphosphoglycerate-independent phosphoglycerate mutase [Mycoplasma pneumoniae], encoded by pgmI (MPN_628)
   enzyme: phosphoglycerate mutase [Methanothermobacter thermautotrophicus], encoded by apgM1 (MTH_1591), apgM2 (MTH_418)
   enzyme: 2,3-bisphosphoglycerate-independent phosphoglycerate mutase [Methanocaldococcus jannaschii], encoded by apgM1 (MJ1612); activated by Mg2+ (allosteric)
   enzyme: 2,3-bisphosphoglycerate-dependent phosphoglycerate mutase [Zea mays], encoded by PGAM-i (P30792); located in cytosol
   enzyme: phosphoglycerate mutase [Synechococcus elongatus], encoded by pgam1 (Q31R02)
   enzyme: 2,3-bisphosphoglycerate-independent phosphoglycerate mutase [Pyrococcus furiosus], encoded by pgm
12. 2-phospho-D-glycerate <=> phosphoenolpyruvate + H2O (EC 4.2.1.11; 2PGADEHYDRAT-RXN)
   enzyme: phosphoglycerate enolase [Homo sapiens], encoded by ENO2 (P09104), ENO3 (P13929), ENO1 (P06733); located in cytosol
   enzyme: enolase [Pyrococcus furiosus], encoded by eno (PF0215); cofactors: Mn2+, Mg2+; inhibited by citrate (competitive), D-threo-isocitrate
   enzyme: enolase [Saccharomyces cerevisiae], encoded by ENO2 (YHR174W)
   enzyme: enolase, gene not recorded (protein cytosolic enolase); activated by Mg2+; inhibited by diphosphate (competitive), Ni2+ (competitive), 2-phosphoglycolate (competitive), fluoride, Ca2+ (noncompetitive)
   enzyme: enolase, gene not recorded (protein Eno); cofactors: Mg2+; inhibited by phosphate (competitive), fluoride (competitive)
   enzyme: enolase [Hevea brasiliensis], encoded by ENO1 (Q9LEJ0)
   enzyme: enolase [Synechococcus elongatus], encoded by eno (Synpcc7942_0639)
   enzyme: enolase, gene not recorded
   enzyme: phosphopyruvate hydratase [Methanothermobacter thermautotrophicus], encoded by eno (MTH_43)
   enzyme: enolase [Escherichia coli], encoded by eno (b2779); cofactors: Mg2+; inhibited by fluoride; located in cytosol, extracellular space, cytoskeleton
   enzyme: enolase [Streptococcus mutans], encoded by eno (SMU_1247); activated by Mg2+ (allosteric); inhibited by fluoride (competitive), fluoride (noncompetitive), acidulated phosphate fluoride (competitive)
   enzyme: enolase [Mycoplasma pneumoniae], encoded by eno (MPN_606)
   enzyme: enolase [Lactobacillus plantarum], encoded by eno (Q5NJY7)
   enzyme: enolase [Arabidopsis thaliana], encoded by LOC2 (At2g36530); located in cytoplasm
   enzyme: enolase, gene not recorded (protein plastidic enolase); activated by Mg2+; inhibited by Ca2+ (competitive), 2-phosphoglycolate (competitive), diphosphate (competitive), fluoride, Ni2+ (competitive)
   enzyme: enolase [Thermotoga maritima], encoded by eno; located in cytosol
   enzyme: enolase [Methylobacterium extorquens], encoded by eno
13. H+ + phosphoenolpyruvate + ADP => pyruvate + ATP (EC 2.7.1.40; PEPDEPHOS-RXN)
   enzyme: pyruvate kinase, gene not recorded (protein pyruvate kinase α subunit + pyruvate kinase β subunit); cofactors: K+, Mg2+; activated by D-gluconate 6-phosphate (allosteric); inhibited by oxalate, 2-oxoglutarate, citrate
   enzyme: pyruvate kinase, gene not recorded (protein pyruvate kinase subunit); activated by Co2+ (allosteric), Mn2+ (allosteric), Mg2+ (allosteric), phosphoenolpyruvate (allosteric)
   enzyme: pyruvate kinase, gene not recorded (protein pyruvate kinase subunit); cofactors: K+, Mg2+; inhibited by β-D-fructose 1,6-bisphosphate, L-glutamate (allosteric), ATP (allosteric)
   enzyme: pyruvate kinase [Escherichia coli], encoded by pykF (b1676); cofactors: K+, Mg2+; activated by Ca2+, β-D-fructose 1,6-bisphosphate (allosteric), PTSH-MONOMER (allosteric); inhibited by ATP, Ca2+, GTP, succinyl-CoA; located in cytosol
   enzyme: pyruvate kinase [Synechococcus elongatus], encoded by pyk (Q31S39)
   enzyme: pyruvate kinase, gene not recorded (protein pyruvate kinase subunit); activated by Mg2+ (allosteric), Mn2+ (allosteric), β-D-fructose 1,6-bisphosphate (allosteric), ammonium (allosteric), K+ (allosteric); inhibited by phosphate (allosteric)
   enzyme: pyruvate kinase [Lactococcus lactis], encoded by pyk (LL1332); cofactors: Mg2+; activated by β-D-fructose 1,6-bisphosphate (allosteric)
   enzyme: pyruvate kinase [Homo sapiens], encoded by PKLR (P30613)
   enzyme: pyruvate kinase, gene not recorded; cofactors: K+, Mg2+; activated by L-aspartate (allosteric); inhibited by L-glutamate (allosteric), rutin, oxalate, quercetin
   enzyme: pyruvate kinase [Escherichia coli], encoded by pykA (b1854); cofactors: K+, Mg2+; activated by D-ribose 5-phosphate, AMP (allosteric), D-glucose 6-phosphate; inhibited by phosphate (noncompetitive); located in cytosol
   enzyme: pyruvate kinase [Thermotoga maritima], encoded by pyk (TM_0208)
   enzyme: pyruvate kinase, gene not recorded (protein pyruvate kinase subunit); cofactors: K+, Mg2+; activated by L-aspartate, CMP (allosteric), GMP, AMP, phosphate, L-tryptophan, GDP, 3-phospho-D-glycerate, UDP (allosteric); inhibited by oxalate (competitive), ATP (competitive), fumarate, ATP (noncompetitive), oxalate (noncompetitive), Ni2+, Ca2+, citrate
   enzyme: pyruvate kinase [Homo sapiens], encoded by PKM2 (P14618); located in cytosol
   enzyme: pyruvate kinase, gene not recorded
   enzyme: pyruvate kinase, gene not recorded; cofactors: Mn2+, Mg2+; activated by glucose-1,6-bisphosphate, β-D-fructose 1,6-bisphosphate, cyclic-AMP; inhibited by ADP, ATP, L-alanine (allosteric), Ca2+
   enzyme: pyruvate kinase [Thermoproteus tenax], encoded by pyk
   enzyme: pyruvate kinase [Pyrococcus furiosus], encoded by PF1188
   enzyme: pyruvate kinase [Streptococcus sanguinis], encoded by pykF
14. pyruvate + NADH + H+ <=> (S)-lactate + NAD+ (EC 1.1.1.27; L-LACTATE-DEHYDROGENASE-RXN)
   enzyme: L-lactate dehydrogenase [Bifidobacterium longum], encoded by ldh2 (BLLJ_1290); activated by β-D-fructose 1,6-bisphosphate (allosteric)
   enzyme: lactate dehydrogenase [Rattus norvegicus], encoded by Ldha (P04642)
   enzyme: L-lactate dehydrogenase, gene not recorded; activated by glycerol 2-phosphate, 3-phospho-D-glycerate; inhibited by ADP, UTP, NAD+, GTP, oxalate, ATP, phosphoenolpyruvate
   enzyme: L-lactate dehydrogenase [Mycoplasma pneumoniae], encoded by ldh (MPN_674)
   enzyme: L-lactate dehydrogenase [Streptococcus mutans], encoded by ldh (SMU_1115); activated by β-D-fructose 1,6-bisphosphate (allosteric); inhibited by oxamate (competitive)
   enzyme: L-lactate dehydrogenase [Lactobacillus casei], encoded by ldh (P00343); cofactors: NAD+; activated by β-D-fructose 1,6-bisphosphate (allosteric); inhibited by ADP, D-gluconate 6-phosphate, glycerone phosphate, ATP
   enzyme: L-lactate dehydrogenase, gene not recorded (protein Ldh); activated by β-D-fructose 1,6-bisphosphate; inhibited by Mn2+, Co2+, Zn2+, Cd2+
   enzyme: L-lactate dehydrogenase [Thermotoga maritima], encoded by ldh
15. ADP + acetyl phosphate <=> ATP + acetate (EC 2.7.2.15, 2.7.2.1; ACETATEKIN-RXN)
   enzyme: acetate kinase [Salmonella enterica], encoded by eutP (STM2469), eutQ (STM2468)
   enzyme: acetate kinase, gene not recorded
   enzyme: acetate kinase [[Clostridium] sticklandii], encoded by ackA (E3PRH0)
   enzyme: acetate kinase [Escherichia coli], encoded by purT (b1849); located in cytosol
   enzyme: acetate kinase [Thermotoga maritima], encoded by ackA (TM_0274); cofactors: Mn2+; located in cytosol
   enzyme: acetate kinase [Clostridium acetobutylicum], encoded by ackA (CA_C1743); cofactors: Mn2+; inhibited by p-hydroxymercuribenzoate, Hg2+
   enzyme: acetate kinase, gene not recorded (protein Ack); cofactors: Mg2+; inhibited by phenylglyoxal, diethylpyrocarbonate
   enzyme: acetate kinase, gene not recorded; activated by Mg2+ (allosteric)
   enzyme: acetate kinase [Escherichia coli], encoded by ackA (b2296); cofactors: Mg2+; inhibited by p-chloromercuribenzoate; located in cytosol
   enzyme: acetate kinase [Chlamydomonas reinhardtii], encoded by ACK1 (A8J000); located in chloroplast
   enzyme: acetate kinase [Clostridium kluyveri], encoded by ackA (CKL_1391)
   enzyme: acetate kinase [Mycoplasma pneumoniae], encoded by ackA (MPN_533); located in cytosol
   enzyme: acetate kinase [Methanosarcina thermophila], encoded by ack
   follows step 3

Genes (67): glk, HK3, HK1, HXK2, GLK1, Hxk2, HK2, GCK, GL50803_8826, HXK1, glcK, PGI1, pgi, GPIS, ST0242, fruI, GPI, GL50803_9115, pgiA, LEUM_1961, xfp, talB, tktB, tktA, rpiA, rpiB, rpe, gap, GapCp1, gapA, GapA-1, gapC, GAPC, GPD, GAPDHS, GAPDH, PGK2, pgk, PGK, PGK1, gpmM, pgmI, apgM1, PGAM-i, apgM2, pgam1, pgm, ENO2, eno, ENO1, ENO3, LOC2, pykF, pyk, PKLR, pykA, PKM2, PF1188, ldh2, Ldha, ldh, eutP, ackA, purT, ACK1, eutQ, ack

Identifier: P124-PWY
Synonyms: Bifidum fermentation; Bifidum pathway; fructose 6-phosphate pathway; Bifidum shunt; glucose fermentation to lactate (Bifidobacteria); glucose fermentation to lactic acid (Bifidobacteria)
Pathway class: Fermentation to Acetate; Fermentation to Lactate; Sugar Degradation
Linked pathways: β-D-fructofuranose 6-phosphate -> sucrose degradation IV (sucrose phosphorylase)
Expected taxonomic range: Actinobacteria
Key reactions: D-xylulose-5-phosphate D-glyceraldehyde-3-phosphate-lyase (adding phosphate; acetyl-phosphate-forming); fructose-6-phosphate phosphoketolase
